Organism: Homo sapiens
EC: 1.14.13.225
Location: Cytoplasm; Cytoplasm; cytoskeleton
General function: Involved in monooxygenase activity
Specific function: Monooxygenase that promotes depolymerization of F-actin by mediating oxidation of specific methionine residues on actin. Acts by modifying actin subunits through the addition of oxygen to form methionine-sulfoxide, leading to promote actin filament severing and prevent repolymerization (By similarity).
Domains: LIM (PF00412), FAD_binding_3 (PF01494), CH (PF00307)

## Reactions
[protein]-methionine + NADPH+Oxygen = [protein]-methionine-sulfoxide + NADP+Water (experimental data)

## Associated metabolites
FAD; NADPH; Oxygen; NADP; Water

## Gene Ontology
Biological process: actin filament depolymerization
Cellular component: cytoskeleton; cytoplasm
Function: cation binding; monooxygenase activity; oxidoreductase activity; ion binding; metal ion binding; binding; catalytic activity; transition metal ion binding; zinc ion binding
Molecular function: oxidoreductase activity, acting on paired donors, with incorporation or reduction of molecular oxygen, NADH or NADPH as one donor, and incorporation of one atom of oxygen; actin binding; FAD binding; zinc ion binding; metal ion binding
Process: metabolic process; oxidation reduction

## References
PMID 15489334, PMID 17974005, PMID 9872452, PMID 12110185, PMID 15694364

Protein: Protein-methionine sulfoxide oxidase MICAL2 (gene MICAL2, UniProt O94851, HMDBP08275, locus 11p15.3); also called Molecule interacting with CasL protein 2, MICAL-2